D-alanine biosynthesis in Lactobacillus gasseri (strain ATCC 33323 / DSM 20243 / BCRC 14619 / CIP 102991 / JCM 1131 / KCTC 3163 / NCIMB 11718 / NCTC 13722 / AM63)

Class: Amino-acid biosynthesis

Sub-pathway: D-alanine from L-alanine
Step 1 of 1: Alanine racemase, gene alr (LGAS_0267), UniProt Q046E7, EC 5.1.1.1
  L-alanine = D-alanine [RHEA:20249]
  Cofactors: pyridoxal 5'-phosphate
  Evidence for the pathway: by sequence model
